Caretonoid metabolism in Rhodotorula toruloides
Subsystem of rhto, a genome-scale metabolic model of Rhodotorula toruloides. It holds 7 reactions and 2 genes.

- geranylgeranyl diphosphate <-> 15-cis-phytoene + diphosphate in the cytoplasm. phytoene synthase, encoded by RHTO_04605.
- 15-cis-phytoene + 3 NAD <-> neurosporene + 3 H+ + 3 NADH in the cytoplasm. phytoene dehydrogenase, encoded by RHTO_04602.
- neurosporene + H+ + NADH + oxygen <-> lycopene + 2 H2O + NAD in the cytoplasm. phytoene dehydrogenase, encoded by RHTO_04602.
- lycopene <-> gamma-carotene in the cytoplasm. phytoene synthase, encoded by RHTO_04605.
- gamma-carotene <-> beta-carotene in the cytoplasm. phytoene synthase, encoded by RHTO_04605.
- gamma-carotene <-> torulene in the cytoplasm. phytoene synthase, encoded by RHTO_04605.
- torulene + oxygen <-> torularhodin in the cytoplasm. torularhodin synthase, no gene assigned.